Regulon: BL0176 regulon
Organism: Bifidobacterium longum NCC2705
Source: RegPrecise 3
Regulator type: Transcription factor
Size: 4 genes in 4 operons
Method: comparative genomics reconstruction; positions are relative to the first gene's start codon
Biological process: Carbohydrate metabolism
Regulator family: LacI
Regulator locus tag: BL0176
Regulog: BL0176 - Bifidobacteriaceae

Regulated operons:
Operon abfA
  Sites: AATATGTAACGGTACGTGTG at -197 (score 5.7); AATATGTACCGTTACATATT at -75 (score 6.8)
  abfA (BL0181): Alpha-N-arabinofuranosidase (EC 3.2.1.55)
Operon PF07944
  Site: CATATGTGCCGATACATATT at -55 (score 6.2)
  PF07944 (BL0174): Putative glycosyl hydrolase of unknown function, DUF1680
Operon nagA
  Site: AATATGTAACGGTACATACG at -183 (score 6.4)
  nagA (BL0177): Alpha-N-acetylgalactosaminidase (EC 3.2.1.49)
Operon BL0176
  Site: CGTATGTACCGTTACATATT at -210 (score 6.4)
  BL0176: Transcriptional regulator, LacI family
